# Arylamine N-acetyltransferase 2 (gene NAT2, UniProt A9X7Q9, HMDBP11515, locus 8p22)

Organism: Homo sapiens
Type: enzyme
General function: Involved in acetyltransferase activity
Domains: Acetyltransf_2 (PF00797)

## Reactions
Acetyl-CoA+an arylamine = Coenzyme A+an N-acetylarylamine (experimental data)
Paraxanthine = 5-Acetylamino-6-formylamino-3-methyluracil (experimental data; R07940)
reaction R08036 (experimental data)
reaction R08248 (experimental data)
reaction R08250 (experimental data)

## Associated metabolites
3-Aminosalicylic acid

## Gene Ontology
Function: catalytic activity; transferase activity; transferase activity, transferring acyl groups; transferase activity, transferring acyl groups other than amino-acyl groups; acyltransferase activity; acetyltransferase activity
Process: metabolic process

## References
PMID 18304320